# 3alpha,7alpha,12alpha,24-Tetrahydroxy-5beta-cholestanoyl-CoA
KEGG compound C05450
Also called: 3alpha,7alpha,12alpha,24zeta-Tetrahydroxy-5beta-cholestanoyl-CoA

## Properties
  Formula: C48H80N7O21P3S
  Exact mass: 1215.4341
  Mol weight: 1216.1694

## Classification
  Lipids > ST  Sterol lipids > ST04 Bile acids and derivatives > ST0403 C27 bile acids, alcohols, and derivatives

## Cross-references
  PubChem: 7812
  ChEBI: 27458
  LIPIDMAPS: LMST04030228
  3DMET: B05030
  NIKKAJI: J2.755.944A
